Organisms with evidence: Dahlia pinnata, Glandularia x hybrida, Perilla frutescens, Silene dioica
Source: MetaCyc

Reactions in order:
1. UDP-β-L-rhamnose + pelargonidin-3-O-β-D-glucoside => pelargonidin-3-O-rutinoside + UDP + H+ (EC 2.4.1.-)
   enzyme: pelargonidin-3-O-glucoside-6''-O-rhamnosyltransferase, gene not recorded (protein anthocyanidin 3-O- glucoside 6"-O-rhamnosyltransferase); activated by Mg2+, Mn2+, Co2+; inhibited by p-chloromercuribenzoate, N-ethylmaleimide
2. UDP-α-D-glucose + pelargonidin-3-O-rutinoside => pelargonidin-3-O-rutinoside-5-O-β-D-glucoside + UDP + H+ (EC 2.4.1.116)
   enzyme: anthocyanidin-3-O-rutinoside-5-O-glucosyltransferase, gene not recorded; inhibited by Hg2+
3. UDP-α-D-glucose + pelargonidin-3-O-β-D-glucoside => pelargonidin-3,5-di-O-β-D-glucoside + UDP + H+ (EC 2.4.1.-)
   enzyme: UDP-D-glucose:pelargonidin-3-O-β-D-glucoside 5-O-glucosyltransferase, gene not recorded; inhibited by p-chloromercuribenzoate
   enzyme: UDP-D-glucose:pelargonidin-3-O-beta-D-glucoside 5-O-glucosyltransferase [Glandularia x hybrida], encoded by HGT8
   enzyme: UDP-D-glucose:pelargonidin-3-O-beta-D-glucoside 5-O-glucosyltransferase [Perilla frutescens], encoded by PF3R4
4. pelargonidin-3-O-β-D-glucoside + malonyl-CoA => pelargonidin-3-O-(6"-O-malonyl-β-D-glucoside) + coenzyme A (EC 2.3.1.171)
   enzyme: pelargonidin 3-O-glucoside 6"-O-malonyltransferase [Chrysanthemum x morifolium], encoded by 3MaT1 (Q6WB13), 3MaT2 (Q6WB12)
   enzyme: anthocyanidin-3-O-glucoside-6"-O-malonyltransferase [Dahlia pinnata], encoded by 3MaT (Q8GSN8); inhibited by N-ethylmaleimide, Cu2+
5. pelargonidin-3-O-β-D-glucoside + (E)-caffeoyl-CoA => pelargonidin 3-O-β-D-caffeoylglucoside + coenzyme A + H+ (EC 2.3.1.-)
   enzyme: pelargonidin 3-O-glucoside 6''-O-caffeoyltransferase, gene not recorded (protein anthocyanidin glucoside 6''-O-acyltransferase); inhibited by calcium chloride, copper sulfate, iron(II) sulfate, p-chloromercuribenzoate, zinc dichloride
   enzyme: caffeoyl-CoA:pelargonidin-3-O-β-D-glucoside-6''-O-acyltransferase [Perilla frutescens], encoded by AT208 (Q9MBC1); inhibited by diethylpyrocarbonate, N-ethylmaleimide, p-chloromercuribenzoate, Al3+, Zn2+
6. (E)-4-coumaroyl-CoA + pelargonidin-3-O-β-D-glucoside => pelargonidin 3-O-β-D-p-coumaroylglucoside + coenzyme A (EC 2.3.1.-)
   enzyme: pelargonidin 3-O-glucoside 6''-O-p-coumaroyltransferase, gene not recorded (protein anthocyanidin glucoside 6''-O-acyltransferase); inhibited by iron(II) sulfate, p-chloromercuribenzoate, calcium chloride, zinc dichloride, copper sulfate, zinc sulfate
   enzyme: 4-coumaroyl-CoA:pelargonidin-3-O-β-D-glucoside-6''-O-acyltransferase [Perilla frutescens], encoded by AT208 (Q9MBC1); inhibited by diethylpyrocarbonate, Zn2+, Al3+, p-chloromercuribenzoate, N-ethylmaleimide

Genes (6): HGT8, PF3R4, 3MaT1, 3MaT2, 3MaT, AT208

The pathway described above is: pelargonidin conjugates biosynthesis

Identifier: PWY-5139
Pathway class: Anthocyanin Biosynthesis
Part of: superpathway of anthocyanin biosynthesis (from pelargonidin 3-O-glucoside)
Linked pathways: pelargonidin-3,5-di-O-β-D-glucoside -> salvianin biosynthesis
Expected taxonomic range: Magnoliopsida
Expected taxonomic range: Magnoliopsida
References: PMID 751641, 680134, 12481098, 11905966, 10066805, 10845463

Summary:
General Background

Anthocyanins are produced in two distinguished sets of reactions, the first one (early-stage) leading to the first stable anthocyanidin, i.e. anthocyanidin-3-O-glucosides ( anthocyanin biosynthesis (cyanidin 3-O-glucoside)) and the second one (late-stage) comprising further modification of those compounds such as glycosylation, acylation and methylation (this pathway). These late-stage reactions are concerned with fine adjustment for a variety of floral color which is diverse and less understood than the steps involved in the early-stage reactions [PMID 10066805] [PMID 10845463].

The decoration of pelargonidin (this pathway) is typical for a variety of plants such as Perilla frutescens, Glandularia x hybrida, Silene dioica [PMID 10066805] and Dahlia pinnata [PMID 12481098]. Many of the above mentioned plants are characterized by anthocyanins that are intermediately 5-O-glucosylated.

About This Pathway

All the modifications of the anthocyanidin-3-O-glucosides contribute to the stability of the anthocyanins and/or the refinement of the colors which appear in flowers and fruits. The 5-O-glucosylation of anthocyanidin-3-O-glucosides, catalyzed by the anthocyanin 5-O-glucosyltransferase (5-GT) does not significantly change the color of anthocyanins but is important for further modification of anthocyanin molecules [PMID 11905966] [PMID 10066805]. It has been discussed that these modifications increase the stability and color variation towards purple hues by inter- and intramolecular stacking of the anthocyanins with polyphenols [Brouillard94].

A significant contribution to intensification of color and color shift towards blue is accomplished by aromatic acylation with hydroxycinnamic acids of the anthocyanin molecules due to a bathochromic shift. The enzyme catalyzing this step, anthocyanin 3-O-glucoside-6"-O-acyltransferase has been characterized in Perilla frutescens [Fujiwara98] [PMID 10845463]. The exact metabolic succession of aromatic acylation (C-ring 3-position, A-ring 5-position) of the anthocyanin glucosides (mono-, diglucoside) is not known and may depend on the species involved (compare salvianin biosynthesis and gentiodelphin biosynthesis).

The other type of acylation that commonly contributes to furnish anthocyanins and many other secondary metabolites, i.e. aliphatic acylation, such as malonylation is thought to enhance pigment solubility in water, protect the anthocyanins from enzymatic degradation and facilitates the uptake of anthocyanins into vacuoles [Heller94]. The malonylation of anthocyanins, for instance catalyzed by the anthocyanidin 3-O-glucoside-6"-O-malonyltransferase [PMID 12481098] generally occurs under strict regiocontrol during the late stage of their biosynthesis.

Other modifications of the anthocyanins involve further glycosylations catalyzed by anthocyanidin 3-O-glucoside-6"-O-rhamnosyltransferase [Kamsteeg80] and anthocyanidin 3-O-rutinoside-5-O-glucosyltransferase [PMID 751641]. Rhamnosylation appears to be a frequent step altering the structure of compounds and the nucleoside has been shown to be produced in plants, e.g. in red campion [PMID 680134].
